Dexamethasone (part 19 of 41)
Homo sapiens, Comparative Toxicogenomics Database, MeSH D003907

- [INS protein co-treated with Dexamethasone co-treated with 1-Methyl-3-isobutylxanthine co-treated with Indomethacin co-treated with bisphenol A] results in decreased expression of RBM3 mRNA (PMID 28628672)
- [INS protein co-treated with Dexamethasone co-treated with 1-Methyl-3-isobutylxanthine co-treated with Indomethacin co-treated with bisphenol A] results in decreased expression of RC3H1 mRNA (PMID 28628672)
- [INS protein co-treated with Dexamethasone co-treated with 1-Methyl-3-isobutylxanthine co-treated with Indomethacin co-treated with bisphenol A] results in decreased expression of RDH13 mRNA (PMID 28628672)
- [INS protein co-treated with Dexamethasone co-treated with 1-Methyl-3-isobutylxanthine co-treated with Indomethacin co-treated with bisphenol A] results in decreased expression of RETSAT mRNA (PMID 28628672)
- [INS protein co-treated with Dexamethasone co-treated with 1-Methyl-3-isobutylxanthine co-treated with Indomethacin co-treated with bisphenol A] results in decreased expression of RHOC mRNA (PMID 28628672)
- [INS protein co-treated with Dexamethasone co-treated with 1-Methyl-3-isobutylxanthine co-treated with Indomethacin co-treated with bisphenol A] results in decreased expression of RILPL1 mRNA (PMID 28628672)
- [INS protein co-treated with Dexamethasone co-treated with 1-Methyl-3-isobutylxanthine co-treated with Indomethacin co-treated with bisphenol A] results in decreased expression of RPL10A mRNA (PMID 28628672)
- [INS protein co-treated with Dexamethasone co-treated with 1-Methyl-3-isobutylxanthine co-treated with Indomethacin co-treated with bisphenol A] results in decreased expression of RPL13A mRNA (PMID 28628672)
- [INS protein co-treated with Dexamethasone co-treated with 1-Methyl-3-isobutylxanthine co-treated with Indomethacin co-treated with bisphenol A] results in decreased expression of RPL13 mRNA (PMID 28628672)
- [INS protein co-treated with Dexamethasone co-treated with 1-Methyl-3-isobutylxanthine co-treated with Indomethacin co-treated with bisphenol A] results in decreased expression of RPL15P11 mRNA (PMID 28628672)
- [INS protein co-treated with Dexamethasone co-treated with 1-Methyl-3-isobutylxanthine co-treated with Indomethacin co-treated with bisphenol A] results in decreased expression of RPL17P33 mRNA (PMID 28628672)
- [INS protein co-treated with Dexamethasone co-treated with 1-Methyl-3-isobutylxanthine co-treated with Indomethacin co-treated with bisphenol A] results in decreased expression of RPL17P50 mRNA (PMID 28628672)
- [INS protein co-treated with Dexamethasone co-treated with 1-Methyl-3-isobutylxanthine co-treated with Indomethacin co-treated with bisphenol A] results in decreased expression of RPL21 mRNA (PMID 28628672)
- [INS protein co-treated with Dexamethasone co-treated with 1-Methyl-3-isobutylxanthine co-treated with Indomethacin co-treated with bisphenol A] results in decreased expression of RPL21P62 mRNA (PMID 28628672)
- [INS protein co-treated with Dexamethasone co-treated with 1-Methyl-3-isobutylxanthine co-treated with Indomethacin co-treated with bisphenol A] results in decreased expression of RPL22L1 mRNA (PMID 28628672)
- [INS protein co-treated with Dexamethasone co-treated with 1-Methyl-3-isobutylxanthine co-treated with Indomethacin co-treated with bisphenol A] results in decreased expression of RPL23AP32 mRNA (PMID 28628672)
- [INS protein co-treated with Dexamethasone co-treated with 1-Methyl-3-isobutylxanthine co-treated with Indomethacin co-treated with bisphenol A] results in decreased expression of RPL26P11 mRNA (PMID 28628672)
- [INS protein co-treated with Dexamethasone co-treated with 1-Methyl-3-isobutylxanthine co-treated with Indomethacin co-treated with bisphenol A] results in decreased expression of RPL7AP36 mRNA (PMID 28628672)
- [INS protein co-treated with Dexamethasone co-treated with 1-Methyl-3-isobutylxanthine co-treated with Indomethacin co-treated with bisphenol A] results in decreased expression of RPLP0 mRNA (PMID 28628672)
- [INS protein co-treated with Dexamethasone co-treated with 1-Methyl-3-isobutylxanthine co-treated with Indomethacin co-treated with bisphenol A] results in decreased expression of RPS18 mRNA (PMID 28628672)
- [INS protein co-treated with Dexamethasone co-treated with 1-Methyl-3-isobutylxanthine co-treated with Indomethacin co-treated with bisphenol A] results in decreased expression of RPS21 mRNA (PMID 28628672)
- [INS protein co-treated with Dexamethasone co-treated with 1-Methyl-3-isobutylxanthine co-treated with Indomethacin co-treated with bisphenol A] results in decreased expression of RPS27AP17 mRNA (PMID 28628672)
- [INS protein co-treated with Dexamethasone co-treated with 1-Methyl-3-isobutylxanthine co-treated with Indomethacin co-treated with bisphenol A] results in decreased expression of RPS27 mRNA (PMID 28628672)
- [INS protein co-treated with Dexamethasone co-treated with 1-Methyl-3-isobutylxanthine co-treated with Indomethacin co-treated with bisphenol A] results in decreased expression of RPS2 mRNA (PMID 28628672)
- [INS protein co-treated with Dexamethasone co-treated with 1-Methyl-3-isobutylxanthine co-treated with Indomethacin co-treated with bisphenol A] results in decreased expression of RPS2P18 mRNA (PMID 28628672)
- [INS protein co-treated with Dexamethasone co-treated with 1-Methyl-3-isobutylxanthine co-treated with Indomethacin co-treated with bisphenol A] results in decreased expression of RPS2P28 mRNA (PMID 28628672)
- [INS protein co-treated with Dexamethasone co-treated with 1-Methyl-3-isobutylxanthine co-treated with Indomethacin co-treated with bisphenol A] results in decreased expression of RPS2P32 mRNA (PMID 28628672)
- [INS protein co-treated with Dexamethasone co-treated with 1-Methyl-3-isobutylxanthine co-treated with Indomethacin co-treated with bisphenol A] results in decreased expression of RPS3 mRNA (PMID 28628672)
- [INS protein co-treated with Dexamethasone co-treated with 1-Methyl-3-isobutylxanthine co-treated with Indomethacin co-treated with bisphenol A] results in decreased expression of RPS6 mRNA (PMID 28628672)
- [INS protein co-treated with Dexamethasone co-treated with 1-Methyl-3-isobutylxanthine co-treated with Indomethacin co-treated with bisphenol A] results in decreased expression of RPS7P5 mRNA (PMID 28628672)
- [INS protein co-treated with Dexamethasone co-treated with 1-Methyl-3-isobutylxanthine co-treated with Indomethacin co-treated with bisphenol A] results in decreased expression of RPS8 mRNA (PMID 28628672)
- [INS protein co-treated with Dexamethasone co-treated with 1-Methyl-3-isobutylxanthine co-treated with Indomethacin co-treated with bisphenol A] results in decreased expression of RPSA mRNA (PMID 28628672)
- [INS protein co-treated with Dexamethasone co-treated with 1-Methyl-3-isobutylxanthine co-treated with Indomethacin co-treated with bisphenol A] results in decreased expression of RPSAP47 mRNA (PMID 28628672)
- [INS protein co-treated with Dexamethasone co-treated with 1-Methyl-3-isobutylxanthine co-treated with Indomethacin co-treated with bisphenol A] results in decreased expression of RPSAP52 mRNA (PMID 28628672)
- [INS protein co-treated with Dexamethasone co-treated with 1-Methyl-3-isobutylxanthine co-treated with Indomethacin co-treated with bisphenol A] results in decreased expression of RRP12 mRNA (PMID 28628672)
- [INS protein co-treated with Dexamethasone co-treated with 1-Methyl-3-isobutylxanthine co-treated with Indomethacin co-treated with bisphenol A] results in decreased expression of S100B mRNA (PMID 28628672)
- [INS protein co-treated with Dexamethasone co-treated with 1-Methyl-3-isobutylxanthine co-treated with Indomethacin co-treated with bisphenol A] results in decreased expression of SACS mRNA (PMID 28628672)
- [INS protein co-treated with Dexamethasone co-treated with 1-Methyl-3-isobutylxanthine co-treated with Indomethacin co-treated with bisphenol A] results in decreased expression of SCARA3 mRNA (PMID 28628672)
- [INS protein co-treated with Dexamethasone co-treated with 1-Methyl-3-isobutylxanthine co-treated with Indomethacin co-treated with bisphenol A] results in decreased expression of SCN8A mRNA (PMID 28628672)
- [INS protein co-treated with Dexamethasone co-treated with 1-Methyl-3-isobutylxanthine co-treated with Indomethacin co-treated with bisphenol A] results in decreased expression of SCRN2 mRNA (PMID 28628672)
- [INS protein co-treated with Dexamethasone co-treated with 1-Methyl-3-isobutylxanthine co-treated with Indomethacin co-treated with bisphenol A] results in decreased expression of SEC16B mRNA (PMID 28628672)
- [INS protein co-treated with Dexamethasone co-treated with 1-Methyl-3-isobutylxanthine co-treated with Indomethacin co-treated with bisphenol A] results in decreased expression of SEPN1 mRNA (PMID 28628672)
- [INS protein co-treated with Dexamethasone co-treated with 1-Methyl-3-isobutylxanthine co-treated with Indomethacin co-treated with bisphenol A] results in decreased expression of SEPW1 mRNA (PMID 28628672)
- [INS protein co-treated with Dexamethasone co-treated with 1-Methyl-3-isobutylxanthine co-treated with Indomethacin co-treated with bisphenol A] results in decreased expression of SERPINE2 mRNA (PMID 28628672)
- [INS protein co-treated with Dexamethasone co-treated with 1-Methyl-3-isobutylxanthine co-treated with Indomethacin co-treated with bisphenol A] results in decreased expression of SET mRNA (PMID 28628672)
- [INS protein co-treated with Dexamethasone co-treated with 1-Methyl-3-isobutylxanthine co-treated with Indomethacin co-treated with bisphenol A] results in decreased expression of SF1 mRNA (PMID 28628672)
- [INS protein co-treated with Dexamethasone co-treated with 1-Methyl-3-isobutylxanthine co-treated with Indomethacin co-treated with bisphenol A] results in decreased expression of SFMBT1 mRNA (PMID 28628672)
- [INS protein co-treated with Dexamethasone co-treated with 1-Methyl-3-isobutylxanthine co-treated with Indomethacin co-treated with bisphenol A] results in decreased expression of SFSWAP mRNA (PMID 28628672)
- [INS protein co-treated with Dexamethasone co-treated with 1-Methyl-3-isobutylxanthine co-treated with Indomethacin co-treated with bisphenol A] results in decreased expression of SH3KBP1 mRNA (PMID 28628672)
- [INS protein co-treated with Dexamethasone co-treated with 1-Methyl-3-isobutylxanthine co-treated with Indomethacin co-treated with bisphenol A] results in decreased expression of SH3PXD2A mRNA (PMID 28628672)
- [INS protein co-treated with Dexamethasone co-treated with 1-Methyl-3-isobutylxanthine co-treated with Indomethacin co-treated with bisphenol A] results in decreased expression of SHCBP1 mRNA (PMID 28628672)
- [INS protein co-treated with Dexamethasone co-treated with 1-Methyl-3-isobutylxanthine co-treated with Indomethacin co-treated with bisphenol A] results in decreased expression of SHPRH mRNA (PMID 28628672)
- [INS protein co-treated with Dexamethasone co-treated with 1-Methyl-3-isobutylxanthine co-treated with Indomethacin co-treated with bisphenol A] results in decreased expression of SLC20A1 mRNA (PMID 28628672)
- [INS protein co-treated with Dexamethasone co-treated with 1-Methyl-3-isobutylxanthine co-treated with Indomethacin co-treated with bisphenol A] results in decreased expression of SLC35E4 mRNA (PMID 28628672)
- [INS protein co-treated with Dexamethasone co-treated with 1-Methyl-3-isobutylxanthine co-treated with Indomethacin co-treated with bisphenol A] results in decreased expression of SLC38A1 mRNA (PMID 28628672)
- [INS protein co-treated with Dexamethasone co-treated with 1-Methyl-3-isobutylxanthine co-treated with Indomethacin co-treated with bisphenol A] results in decreased expression of SLC38A5 mRNA (PMID 28628672)
- [INS protein co-treated with Dexamethasone co-treated with 1-Methyl-3-isobutylxanthine co-treated with Indomethacin co-treated with bisphenol A] results in decreased expression of SLC38A7 mRNA (PMID 28628672)
- [INS protein co-treated with Dexamethasone co-treated with 1-Methyl-3-isobutylxanthine co-treated with Indomethacin co-treated with bisphenol A] results in decreased expression of SLC4A7 mRNA (PMID 28628672)
- [INS protein co-treated with Dexamethasone co-treated with 1-Methyl-3-isobutylxanthine co-treated with Indomethacin co-treated with bisphenol A] results in decreased expression of SLTM mRNA (PMID 28628672)
- [INS protein co-treated with Dexamethasone co-treated with 1-Methyl-3-isobutylxanthine co-treated with Indomethacin co-treated with bisphenol A] results in decreased expression of SMG1 mRNA (PMID 28628672)
- [INS protein co-treated with Dexamethasone co-treated with 1-Methyl-3-isobutylxanthine co-treated with Indomethacin co-treated with bisphenol A] results in decreased expression of SMS mRNA (PMID 28628672)
- [INS protein co-treated with Dexamethasone co-treated with 1-Methyl-3-isobutylxanthine co-treated with Indomethacin co-treated with bisphenol A] results in decreased expression of SNAPC4 mRNA (PMID 28628672)
- [INS protein co-treated with Dexamethasone co-treated with 1-Methyl-3-isobutylxanthine co-treated with Indomethacin co-treated with bisphenol A] results in decreased expression of SNHG1 mRNA (PMID 28628672)
- [INS protein co-treated with Dexamethasone co-treated with 1-Methyl-3-isobutylxanthine co-treated with Indomethacin co-treated with bisphenol A] results in decreased expression of SNHG7 mRNA (PMID 28628672)
- [INS protein co-treated with Dexamethasone co-treated with 1-Methyl-3-isobutylxanthine co-treated with Indomethacin co-treated with bisphenol A] results in decreased expression of SOCS5 mRNA (PMID 28628672)
- [INS protein co-treated with Dexamethasone co-treated with 1-Methyl-3-isobutylxanthine co-treated with Indomethacin co-treated with bisphenol A] results in decreased expression of SORD mRNA (PMID 28628672)
- [INS protein co-treated with Dexamethasone co-treated with 1-Methyl-3-isobutylxanthine co-treated with Indomethacin co-treated with bisphenol A] results in decreased expression of SPEM2 mRNA (PMID 28628672)
- [INS protein co-treated with Dexamethasone co-treated with 1-Methyl-3-isobutylxanthine co-treated with Indomethacin co-treated with bisphenol A] results in decreased expression of SPNS1 mRNA (PMID 28628672)
- [INS protein co-treated with Dexamethasone co-treated with 1-Methyl-3-isobutylxanthine co-treated with Indomethacin co-treated with bisphenol A] results in decreased expression of SPOCD1 mRNA (PMID 28628672)
- [INS protein co-treated with Dexamethasone co-treated with 1-Methyl-3-isobutylxanthine co-treated with Indomethacin co-treated with bisphenol A] results in decreased expression of SQSTM1 mRNA (PMID 28628672)
- [INS protein co-treated with Dexamethasone co-treated with 1-Methyl-3-isobutylxanthine co-treated with Indomethacin co-treated with bisphenol A] results in decreased expression of SRSF11 mRNA (PMID 28628672)
- [INS protein co-treated with Dexamethasone co-treated with 1-Methyl-3-isobutylxanthine co-treated with Indomethacin co-treated with bisphenol A] results in decreased expression of SRSF5 mRNA (PMID 28628672)
- [INS protein co-treated with Dexamethasone co-treated with 1-Methyl-3-isobutylxanthine co-treated with Indomethacin co-treated with bisphenol A] results in decreased expression of SRXN1 mRNA (PMID 28628672)
- [INS protein co-treated with Dexamethasone co-treated with 1-Methyl-3-isobutylxanthine co-treated with Indomethacin co-treated with bisphenol A] results in decreased expression of SS18L1 mRNA (PMID 28628672)
- [INS protein co-treated with Dexamethasone co-treated with 1-Methyl-3-isobutylxanthine co-treated with Indomethacin co-treated with bisphenol A] results in decreased expression of SSTR1 mRNA (PMID 28628672)
- [INS protein co-treated with Dexamethasone co-treated with 1-Methyl-3-isobutylxanthine co-treated with Indomethacin co-treated with bisphenol A] results in decreased expression of STAG3L2 mRNA (PMID 28628672)
- [INS protein co-treated with Dexamethasone co-treated with 1-Methyl-3-isobutylxanthine co-treated with Indomethacin co-treated with bisphenol A] results in decreased expression of STEAP3 mRNA (PMID 28628672)
- [INS protein co-treated with Dexamethasone co-treated with 1-Methyl-3-isobutylxanthine co-treated with Indomethacin co-treated with bisphenol A] results in decreased expression of SUGP2 mRNA (PMID 28628672)
- [INS protein co-treated with Dexamethasone co-treated with 1-Methyl-3-isobutylxanthine co-treated with Indomethacin co-treated with bisphenol A] results in decreased expression of SUPV3L1 mRNA (PMID 28628672)
- [INS protein co-treated with Dexamethasone co-treated with 1-Methyl-3-isobutylxanthine co-treated with Indomethacin co-treated with bisphenol A] results in decreased expression of SYNJ2 mRNA (PMID 28628672)
- [INS protein co-treated with Dexamethasone co-treated with 1-Methyl-3-isobutylxanthine co-treated with Indomethacin co-treated with bisphenol A] results in decreased expression of SYTL2 mRNA (PMID 28628672)
- [INS protein co-treated with Dexamethasone co-treated with 1-Methyl-3-isobutylxanthine co-treated with Indomethacin co-treated with bisphenol A] results in decreased expression of TARBP2 mRNA (PMID 28628672)
- [INS protein co-treated with Dexamethasone co-treated with 1-Methyl-3-isobutylxanthine co-treated with Indomethacin co-treated with bisphenol A] results in decreased expression of TAS2R31 mRNA (PMID 28628672)
- [INS protein co-treated with Dexamethasone co-treated with 1-Methyl-3-isobutylxanthine co-treated with Indomethacin co-treated with bisphenol A] results in decreased expression of TBCD mRNA (PMID 28628672)
- [INS protein co-treated with Dexamethasone co-treated with 1-Methyl-3-isobutylxanthine co-treated with Indomethacin co-treated with bisphenol A] results in decreased expression of TBL1Y mRNA (PMID 28628672)
- [INS protein co-treated with Dexamethasone co-treated with 1-Methyl-3-isobutylxanthine co-treated with Indomethacin co-treated with bisphenol A] results in decreased expression of TBX3 mRNA (PMID 28628672)
- [INS protein co-treated with Dexamethasone co-treated with 1-Methyl-3-isobutylxanthine co-treated with Indomethacin co-treated with bisphenol A] results in decreased expression of TCF25 mRNA (PMID 28628672)
- [INS protein co-treated with Dexamethasone co-treated with 1-Methyl-3-isobutylxanthine co-treated with Indomethacin co-treated with bisphenol A] results in decreased expression of TEAD1 mRNA (PMID 28628672)
- [INS protein co-treated with Dexamethasone co-treated with 1-Methyl-3-isobutylxanthine co-treated with Indomethacin co-treated with bisphenol A] results in decreased expression of TEX10 mRNA (PMID 28628672)
- [INS protein co-treated with Dexamethasone co-treated with 1-Methyl-3-isobutylxanthine co-treated with Indomethacin co-treated with bisphenol A] results in decreased expression of TFPI2 mRNA (PMID 28628672)
- [INS protein co-treated with Dexamethasone co-treated with 1-Methyl-3-isobutylxanthine co-treated with Indomethacin co-treated with bisphenol A] results in decreased expression of TIMP1 mRNA (PMID 28628672)
- [INS protein co-treated with Dexamethasone co-treated with 1-Methyl-3-isobutylxanthine co-treated with Indomethacin co-treated with bisphenol A] results in decreased expression of TMEM217 mRNA (PMID 28628672)
- [INS protein co-treated with Dexamethasone co-treated with 1-Methyl-3-isobutylxanthine co-treated with Indomethacin co-treated with bisphenol A] results in decreased expression of TMTC1 mRNA (PMID 28628672)
- [INS protein co-treated with Dexamethasone co-treated with 1-Methyl-3-isobutylxanthine co-treated with Indomethacin co-treated with bisphenol A] results in decreased expression of TNFRSF11B mRNA (PMID 28628672)
- [INS protein co-treated with Dexamethasone co-treated with 1-Methyl-3-isobutylxanthine co-treated with Indomethacin co-treated with bisphenol A] results in decreased expression of TNFRSF12A mRNA (PMID 28628672)
- [INS protein co-treated with Dexamethasone co-treated with 1-Methyl-3-isobutylxanthine co-treated with Indomethacin co-treated with bisphenol A] results in decreased expression of TNRC6B mRNA (PMID 28628672)
- [INS protein co-treated with Dexamethasone co-treated with 1-Methyl-3-isobutylxanthine co-treated with Indomethacin co-treated with bisphenol A] results in decreased expression of TPCN1 mRNA (PMID 28628672)
- [INS protein co-treated with Dexamethasone co-treated with 1-Methyl-3-isobutylxanthine co-treated with Indomethacin co-treated with bisphenol A] results in decreased expression of TPM3 mRNA (PMID 28628672)
- [INS protein co-treated with Dexamethasone co-treated with 1-Methyl-3-isobutylxanthine co-treated with Indomethacin co-treated with bisphenol A] results in decreased expression of TPM4 mRNA (PMID 28628672)
- [INS protein co-treated with Dexamethasone co-treated with 1-Methyl-3-isobutylxanthine co-treated with Indomethacin co-treated with bisphenol A] results in decreased expression of TPX2 mRNA (PMID 28628672)
- [INS protein co-treated with Dexamethasone co-treated with 1-Methyl-3-isobutylxanthine co-treated with Indomethacin co-treated with bisphenol A] results in decreased expression of TRAM2 mRNA (PMID 28628672)
- [INS protein co-treated with Dexamethasone co-treated with 1-Methyl-3-isobutylxanthine co-treated with Indomethacin co-treated with bisphenol A] results in decreased expression of TRAP1 mRNA (PMID 28628672)
- [INS protein co-treated with Dexamethasone co-treated with 1-Methyl-3-isobutylxanthine co-treated with Indomethacin co-treated with bisphenol A] results in decreased expression of TRAPPC2L mRNA (PMID 28628672)
- [INS protein co-treated with Dexamethasone co-treated with 1-Methyl-3-isobutylxanthine co-treated with Indomethacin co-treated with bisphenol A] results in decreased expression of TRIB1 mRNA (PMID 28628672)
- [INS protein co-treated with Dexamethasone co-treated with 1-Methyl-3-isobutylxanthine co-treated with Indomethacin co-treated with bisphenol A] results in decreased expression of TRIOBP mRNA (PMID 28628672)
- [INS protein co-treated with Dexamethasone co-treated with 1-Methyl-3-isobutylxanthine co-treated with Indomethacin co-treated with bisphenol A] results in decreased expression of TRIO mRNA (PMID 28628672)
- [INS protein co-treated with Dexamethasone co-treated with 1-Methyl-3-isobutylxanthine co-treated with Indomethacin co-treated with bisphenol A] results in decreased expression of TRMT1 mRNA (PMID 28628672)
- [INS protein co-treated with Dexamethasone co-treated with 1-Methyl-3-isobutylxanthine co-treated with Indomethacin co-treated with bisphenol A] results in decreased expression of TRPM7 mRNA (PMID 28628672)
- [INS protein co-treated with Dexamethasone co-treated with 1-Methyl-3-isobutylxanthine co-treated with Indomethacin co-treated with bisphenol A] results in decreased expression of TRPV2 mRNA (PMID 28628672)
- [INS protein co-treated with Dexamethasone co-treated with 1-Methyl-3-isobutylxanthine co-treated with Indomethacin co-treated with bisphenol A] results in decreased expression of TTC14 mRNA (PMID 28628672)
- [INS protein co-treated with Dexamethasone co-treated with 1-Methyl-3-isobutylxanthine co-treated with Indomethacin co-treated with bisphenol A] results in decreased expression of TTC17 mRNA (PMID 28628672)
- [INS protein co-treated with Dexamethasone co-treated with 1-Methyl-3-isobutylxanthine co-treated with Indomethacin co-treated with bisphenol A] results in decreased expression of TTC21A mRNA (PMID 28628672)
- [INS protein co-treated with Dexamethasone co-treated with 1-Methyl-3-isobutylxanthine co-treated with Indomethacin co-treated with bisphenol A] results in decreased expression of TTTY14 mRNA (PMID 28628672)
- [INS protein co-treated with Dexamethasone co-treated with 1-Methyl-3-isobutylxanthine co-treated with Indomethacin co-treated with bisphenol A] results in decreased expression of TUBA1A mRNA (PMID 28628672)
- [INS protein co-treated with Dexamethasone co-treated with 1-Methyl-3-isobutylxanthine co-treated with Indomethacin co-treated with bisphenol A] results in decreased expression of TUBA1B mRNA (PMID 28628672)
- [INS protein co-treated with Dexamethasone co-treated with 1-Methyl-3-isobutylxanthine co-treated with Indomethacin co-treated with bisphenol A] results in decreased expression of TUBA1C mRNA (PMID 28628672)
- [INS protein co-treated with Dexamethasone co-treated with 1-Methyl-3-isobutylxanthine co-treated with Indomethacin co-treated with bisphenol A] results in decreased expression of TUBB2A mRNA (PMID 28628672)
- [INS protein co-treated with Dexamethasone co-treated with 1-Methyl-3-isobutylxanthine co-treated with Indomethacin co-treated with bisphenol A] results in decreased expression of TUBB3 mRNA (PMID 28628672)
- [INS protein co-treated with Dexamethasone co-treated with 1-Methyl-3-isobutylxanthine co-treated with Indomethacin co-treated with bisphenol A] results in decreased expression of TUBB8 mRNA (PMID 28628672)
- [INS protein co-treated with Dexamethasone co-treated with 1-Methyl-3-isobutylxanthine co-treated with Indomethacin co-treated with bisphenol A] results in decreased expression of TUBB mRNA (PMID 28628672)
- [INS protein co-treated with Dexamethasone co-treated with 1-Methyl-3-isobutylxanthine co-treated with Indomethacin co-treated with bisphenol A] results in decreased expression of TUG1 mRNA (PMID 28628672)
- [INS protein co-treated with Dexamethasone co-treated with 1-Methyl-3-isobutylxanthine co-treated with Indomethacin co-treated with bisphenol A] results in decreased expression of TULP4 mRNA (PMID 28628672)
- [INS protein co-treated with Dexamethasone co-treated with 1-Methyl-3-isobutylxanthine co-treated with Indomethacin co-treated with bisphenol A] results in decreased expression of TXN mRNA (PMID 28628672)
- [INS protein co-treated with Dexamethasone co-treated with 1-Methyl-3-isobutylxanthine co-treated with Indomethacin co-treated with bisphenol A] results in decreased expression of UBAP1L mRNA (PMID 28628672)
- [INS protein co-treated with Dexamethasone co-treated with 1-Methyl-3-isobutylxanthine co-treated with Indomethacin co-treated with bisphenol A] results in decreased expression of UBE2NL mRNA (PMID 28628672)
- [INS protein co-treated with Dexamethasone co-treated with 1-Methyl-3-isobutylxanthine co-treated with Indomethacin co-treated with bisphenol A] results in decreased expression of UCK2 mRNA (PMID 28628672)
- [INS protein co-treated with Dexamethasone co-treated with 1-Methyl-3-isobutylxanthine co-treated with Indomethacin co-treated with bisphenol A] results in decreased expression of UPP1 mRNA (PMID 28628672)
- [INS protein co-treated with Dexamethasone co-treated with 1-Methyl-3-isobutylxanthine co-treated with Indomethacin co-treated with bisphenol A] results in decreased expression of URB1 mRNA (PMID 28628672)
- [INS protein co-treated with Dexamethasone co-treated with 1-Methyl-3-isobutylxanthine co-treated with Indomethacin co-treated with bisphenol A] results in decreased expression of USP10 mRNA (PMID 28628672)
- [INS protein co-treated with Dexamethasone co-treated with 1-Methyl-3-isobutylxanthine co-treated with Indomethacin co-treated with bisphenol A] results in decreased expression of USP24 mRNA (PMID 28628672)
- [INS protein co-treated with Dexamethasone co-treated with 1-Methyl-3-isobutylxanthine co-treated with Indomethacin co-treated with bisphenol A] results in decreased expression of USP6 mRNA (PMID 28628672)
- [INS protein co-treated with Dexamethasone co-treated with 1-Methyl-3-isobutylxanthine co-treated with Indomethacin co-treated with bisphenol A] results in decreased expression of UTP20 mRNA (PMID 28628672)
- [INS protein co-treated with Dexamethasone co-treated with 1-Methyl-3-isobutylxanthine co-treated with Indomethacin co-treated with bisphenol A] results in decreased expression of VAC14 mRNA (PMID 28628672)
- [INS protein co-treated with Dexamethasone co-treated with 1-Methyl-3-isobutylxanthine co-treated with Indomethacin co-treated with bisphenol A] results in decreased expression of VASP mRNA (PMID 28628672)
- [INS protein co-treated with Dexamethasone co-treated with 1-Methyl-3-isobutylxanthine co-treated with Indomethacin co-treated with bisphenol A] results in decreased expression of VAT1 mRNA (PMID 28628672)
- [INS protein co-treated with Dexamethasone co-treated with 1-Methyl-3-isobutylxanthine co-treated with Indomethacin co-treated with bisphenol A] results in decreased expression of VCAN mRNA (PMID 28628672)
- [INS protein co-treated with Dexamethasone co-treated with 1-Methyl-3-isobutylxanthine co-treated with Indomethacin co-treated with bisphenol A] results in decreased expression of VDAC2 mRNA (PMID 28628672)
- [INS protein co-treated with Dexamethasone co-treated with 1-Methyl-3-isobutylxanthine co-treated with Indomethacin co-treated with bisphenol A] results in decreased expression of VIM mRNA (PMID 28628672)
- [INS protein co-treated with Dexamethasone co-treated with 1-Methyl-3-isobutylxanthine co-treated with Indomethacin co-treated with bisphenol A] results in decreased expression of VPS41 mRNA (PMID 28628672)
- [INS protein co-treated with Dexamethasone co-treated with 1-Methyl-3-isobutylxanthine co-treated with Indomethacin co-treated with bisphenol A] results in decreased expression of WDFY3 mRNA (PMID 28628672)
- [INS protein co-treated with Dexamethasone co-treated with 1-Methyl-3-isobutylxanthine co-treated with Indomethacin co-treated with bisphenol A] results in decreased expression of WDHD1 mRNA (PMID 28628672)
- [INS protein co-treated with Dexamethasone co-treated with 1-Methyl-3-isobutylxanthine co-treated with Indomethacin co-treated with bisphenol A] results in decreased expression of WDR59 mRNA (PMID 28628672)
- [INS protein co-treated with Dexamethasone co-treated with 1-Methyl-3-isobutylxanthine co-treated with Indomethacin co-treated with bisphenol A] results in decreased expression of WDR74 mRNA (PMID 28628672)
